Pathway: phosphatidylethanolamine biosynthesis
Organism: Acinetobacter baumannii (strain AB307-0294)

Class: Phospholipid metabolism

Sub-pathway: phosphatidylethanolamine from CDP-diacylglycerol
Step 2 of 2: Phosphatidylserine decarboxylase proenzyme, gene psd (ABBFA_000103), UniProt B7GUX2, EC 4.1.1.65
  a 1,2-diacyl-sn-glycero-3-phospho-L-serine + H(+) = a 1,2-diacyl-sn-glycero-3-phosphoethanolamine + CO2 [RHEA:20828]
  Cofactors: pyruvate
  Location: Cell membrane; Peripheral membrane protein
  Evidence for the pathway: by sequence model
